Pathway figure: miRNA modulators of the p53 signaling pathway in Adrenocortical Carcinoma
Paper: Key MicroRNA’s and Their Targetome in Adrenocortical Cancer. Marthe Chehade, et al. Cancers (Basel). 2020 Aug;12(8):2198. PMC7465134, Figure 1
Candidate Homo sapiens genes, from OCR of the figure and alias matching: MDM2, BAX, CCNB2, CASP9, CASP3
